Curated chemical-gene interactions, Comparative Toxicogenomics Database (part 11 of 21)
Organism: Homo sapiens

- [[sodium arsenite results in increased abundance of Arsenic] co-treated with [manganese chloride results in increased abundance of the compound]] results in decreased expression of MITF mRNA (PMID 39836092)
- [[sodium arsenite results in increased abundance of Arsenic] co-treated with [manganese chloride results in increased abundance of the compound]] results in increased expression of MIX23 mRNA (PMID 39836092)
- [manganese chloride results in increased abundance of the compound] which results in decreased expression of MKI67 mRNA (PMID 39836092)
- [[sodium arsenite results in increased abundance of Arsenic] co-treated with [manganese chloride results in increased abundance of the compound]] results in decreased expression of MKI67 mRNA (PMID 39836092)
- [manganese chloride results in increased abundance of the compound] which results in decreased expression of MKNK1 mRNA (PMID 39836092)
- [manganese chloride results in increased abundance of the compound] which results in increased expression of MKNK2 mRNA (PMID 39836092)
- [[sodium arsenite results in increased abundance of Arsenic] co-treated with [manganese chloride results in increased abundance of the compound]] results in increased expression of MKNK2 mRNA (PMID 39836092)
- [manganese chloride results in increased abundance of the compound] which results in decreased expression of MKRN2 mRNA (PMID 39836092)
- [[sodium arsenite results in increased abundance of Arsenic] co-treated with [manganese chloride results in increased abundance of the compound]] results in decreased expression of MKX mRNA (PMID 39836092)
- [[sodium arsenite results in increased abundance of Arsenic] co-treated with [manganese chloride results in increased abundance of the compound]] results in increased expression of MLLT1 mRNA (PMID 39836092)
- [[sodium arsenite results in increased abundance of Arsenic] co-treated with [manganese chloride results in increased abundance of the compound]] results in increased expression of MLLT11 mRNA (PMID 39836092)
- [[sodium arsenite results in increased abundance of Arsenic] co-treated with [manganese chloride results in increased abundance of the compound]] results in decreased expression of MMAB mRNA (PMID 39836092)
- [manganese chloride results in increased abundance of the compound] which results in increased expression of MMP1 mRNA (PMID 39836092)
- [[sodium arsenite results in increased abundance of Arsenic] co-treated with [manganese chloride results in increased abundance of the compound]] results in increased expression of MMP1 mRNA (PMID 39836092)
- [manganese chloride results in increased abundance of the compound] which results in increased expression of MMP14 mRNA (PMID 39836092)
- [[sodium arsenite results in increased abundance of Arsenic] co-treated with [manganese chloride results in increased abundance of the compound]] results in decreased expression of MMP16 mRNA (PMID 39836092)
- [manganese chloride results in increased abundance of the compound] which results in decreased expression of MMS19 mRNA (PMID 39836092)
- [[sodium arsenite results in increased abundance of Arsenic] co-treated with [manganese chloride results in increased abundance of the compound]] results in decreased expression of MMS19 mRNA (PMID 39836092)
- [[sodium arsenite results in increased abundance of Arsenic] co-treated with [manganese chloride results in increased abundance of the compound]] results in decreased expression of MN1 mRNA (PMID 39836092)
- [manganese chloride results in increased abundance of the compound] which results in increased expression of MNT mRNA (PMID 39836092)
- [[sodium arsenite results in increased abundance of Arsenic] co-treated with [manganese chloride results in increased abundance of the compound]] results in increased expression of MOB2 mRNA (PMID 39836092)
- [[sodium arsenite results in increased abundance of Arsenic] co-treated with [manganese chloride results in increased abundance of the compound]] results in increased expression of MORC2 mRNA (PMID 39836092)
- [[sodium arsenite results in increased abundance of Arsenic] co-treated with [manganese chloride results in increased abundance of the compound]] results in increased expression of MORC4 mRNA (PMID 39836092)
- [[sodium arsenite results in increased abundance of Arsenic] co-treated with [manganese chloride results in increased abundance of the compound]] results in increased expression of MORF4L2 mRNA (PMID 39836092)
- [[sodium arsenite results in increased abundance of Arsenic] co-treated with [manganese chloride results in increased abundance of the compound]] results in decreased expression of MORN1 mRNA (PMID 39836092)
- [manganese chloride results in increased abundance of the compound] which results in increased expression of MORN2 mRNA (PMID 39836092)
- [manganese chloride results in increased abundance of the compound] which results in increased expression of MOSMO mRNA (PMID 39836092)
- [manganese chloride results in increased abundance of the compound] which results in increased expression of MOSPD1 mRNA (PMID 39836092)
- [manganese chloride results in increased abundance of the compound] which results in increased expression of MOSPD2 mRNA (PMID 39836092)
- [[sodium arsenite results in increased abundance of Arsenic] co-treated with [manganese chloride results in increased abundance of the compound]] results in decreased expression of MOXD1 mRNA (PMID 39836092)
- [[sodium arsenite results in increased abundance of Arsenic] co-treated with [manganese chloride results in increased abundance of the compound]] results in increased expression of MPC1 mRNA (PMID 39836092)
- [manganese chloride results in increased abundance of the compound] which results in decreased expression of MPDZ mRNA (PMID 39836092)
- [[sodium arsenite results in increased abundance of Arsenic] co-treated with [manganese chloride results in increased abundance of the compound]] results in decreased expression of MPDZ mRNA (PMID 39836092)
- [[sodium arsenite results in increased abundance of Arsenic] co-treated with [manganese chloride results in increased abundance of the compound]] results in increased expression of MPHOSPH6 mRNA (PMID 39836092)
- [manganese chloride results in increased abundance of the compound] which results in decreased expression of MPHOSPH9 mRNA (PMID 39836092)
- [[sodium arsenite results in increased abundance of Arsenic] co-treated with [manganese chloride results in increased abundance of the compound]] results in decreased expression of MPHOSPH9 mRNA (PMID 39836092)
- [manganese chloride results in increased abundance of the compound] which results in increased expression of MPLKIP mRNA (PMID 39836092)
- [[sodium arsenite results in increased abundance of Arsenic] co-treated with [manganese chloride results in increased abundance of the compound]] results in decreased expression of MPV17 mRNA (PMID 39836092)
- [[sodium arsenite results in increased abundance of Arsenic] co-treated with [manganese chloride results in increased abundance of the compound]] results in decreased expression of MRC2 mRNA (PMID 39836092)
- [manganese chloride results in increased abundance of the compound] which results in increased expression of MRE11 mRNA (PMID 39836092)
- [[sodium arsenite results in increased abundance of Arsenic] co-treated with [manganese chloride results in increased abundance of the compound]] results in increased expression of MRM3 mRNA (PMID 39836092)
- [[sodium arsenite results in increased abundance of Arsenic] co-treated with [manganese chloride results in increased abundance of the compound]] results in decreased expression of MRNIP mRNA (PMID 39836092)
- [[sodium arsenite results in increased abundance of Arsenic] co-treated with [manganese chloride results in increased abundance of the compound]] results in increased expression of MRPL12 mRNA (PMID 39836092)
- [manganese chloride results in increased abundance of the compound] which results in increased expression of MRPL14 mRNA (PMID 39836092)
- [manganese chloride results in increased abundance of the compound] which results in increased expression of MRPL15 mRNA (PMID 39836092)
- [[sodium arsenite results in increased abundance of Arsenic] co-treated with [manganese chloride results in increased abundance of the compound]] results in increased expression of MRPL15 mRNA (PMID 39836092)
- [[sodium arsenite results in increased abundance of Arsenic] co-treated with [manganese chloride results in increased abundance of the compound]] results in increased expression of MRPL2 mRNA (PMID 39836092)
- [manganese chloride results in increased abundance of the compound] which results in increased expression of MRPL21 mRNA (PMID 39836092)
- [[sodium arsenite results in increased abundance of Arsenic] co-treated with [manganese chloride results in increased abundance of the compound]] results in increased expression of MRPL21 mRNA (PMID 39836092)
- [[sodium arsenite results in increased abundance of Arsenic] co-treated with [manganese chloride results in increased abundance of the compound]] results in increased expression of MRPL23 mRNA (PMID 39836092)
- [manganese chloride results in increased abundance of the compound] which results in decreased expression of MRPL28 mRNA (PMID 39836092)
- [[sodium arsenite results in increased abundance of Arsenic] co-treated with [manganese chloride results in increased abundance of the compound]] results in increased expression of MRPL32 mRNA (PMID 39836092)
- [manganese chloride results in increased abundance of the compound] which results in increased expression of MRPL4 mRNA (PMID 39836092)
- [manganese chloride results in increased abundance of the compound] which results in increased expression of MRPL40 mRNA (PMID 39836092)
- [[sodium arsenite results in increased abundance of Arsenic] co-treated with [manganese chloride results in increased abundance of the compound]] results in increased expression of MRPL40 mRNA (PMID 39836092)
- [[sodium arsenite results in increased abundance of Arsenic] co-treated with [manganese chloride results in increased abundance of the compound]] results in increased expression of MRPS11 mRNA (PMID 39836092)
- [manganese chloride results in increased abundance of the compound] which results in increased expression of MRPS23 mRNA (PMID 39836092)
- [manganese chloride results in increased abundance of the compound] which results in increased expression of MRPS33 mRNA (PMID 39836092)
- [manganese chloride results in increased abundance of the compound] which results in increased expression of MRPS35 mRNA (PMID 39836092)
- [[sodium arsenite results in increased abundance of Arsenic] co-treated with [manganese chloride results in increased abundance of the compound]] results in increased expression of MRPS35 mRNA (PMID 39836092)
- [[sodium arsenite results in increased abundance of Arsenic] co-treated with [manganese chloride results in increased abundance of the compound]] results in increased expression of MRPS5 mRNA (PMID 39836092)
- [[sodium arsenite results in increased abundance of Arsenic] co-treated with [manganese chloride results in increased abundance of the compound]] results in increased expression of MRPS9 mRNA (PMID 39836092)
- [manganese chloride results in increased abundance of the compound] which results in increased expression of MRRF mRNA (PMID 39836092)
- [[sodium arsenite results in increased abundance of Arsenic] co-treated with [manganese chloride results in increased abundance of the compound]] results in increased expression of MRS2 mRNA (PMID 39836092)
- [[sodium arsenite results in increased abundance of Arsenic] co-treated with [manganese chloride results in increased abundance of the compound]] results in increased expression of MRTO4 mRNA (PMID 39836092)
- [manganese chloride results in increased abundance of the compound] which results in increased expression of MSANTD3 mRNA (PMID 39836092)
- [[sodium arsenite results in increased abundance of Arsenic] co-treated with [manganese chloride results in increased abundance of the compound]] results in increased expression of MSANTD3 mRNA (PMID 39836092)
- [[sodium arsenite results in increased abundance of Arsenic] co-treated with [manganese chloride results in increased abundance of the compound]] results in decreased expression of MSI2 mRNA (PMID 39836092)
- [[sodium arsenite results in increased abundance of Arsenic] co-treated with [manganese chloride results in increased abundance of the compound]] results in decreased expression of MSMO1 mRNA (PMID 39836092)
- [[sodium arsenite results in increased abundance of Arsenic] co-treated with [manganese chloride results in increased abundance of the compound]] results in increased expression of MSN mRNA (PMID 39836092)
- [manganese chloride results in increased abundance of the compound] which results in increased expression of MSX2 mRNA (PMID 39836092)
- [manganese chloride results in increased abundance of the compound] which results in increased expression of MT1A mRNA (PMID 39836092)
- [[sodium arsenite results in increased abundance of Arsenic] co-treated with [manganese chloride results in increased abundance of the compound]] results in increased expression of MT1A mRNA (PMID 39836092)
- [[sodium arsenite results in increased abundance of Arsenic] co-treated with [manganese chloride results in increased abundance of the compound]] results in increased expression of MT1F mRNA (PMID 39836092)
- [[sodium arsenite results in increased abundance of Arsenic] co-treated with [manganese chloride results in increased abundance of the compound]] results in increased expression of MT1G mRNA (PMID 39836092)
- [manganese chloride results in increased abundance of the compound] which results in increased expression of MT1L mRNA (PMID 39836092)
- [[sodium arsenite results in increased abundance of Arsenic] co-treated with [manganese chloride results in increased abundance of the compound]] results in increased expression of MT1L mRNA (PMID 39836092)
- [[sodium arsenite results in increased abundance of Arsenic] co-treated with [manganese chloride results in increased abundance of the compound]] results in increased expression of MT1M mRNA (PMID 39836092)
- [manganese chloride results in increased abundance of the compound] which results in increased expression of MT1X mRNA (PMID 39836092)
- [[sodium arsenite results in increased abundance of Arsenic] co-treated with [manganese chloride results in increased abundance of the compound]] results in increased expression of MT1X mRNA (PMID 39836092)
- [manganese chloride results in increased abundance of the compound] which results in increased expression of MT2A mRNA (PMID 39836092)
- [[sodium arsenite results in increased abundance of Arsenic] co-treated with [manganese chloride results in increased abundance of the compound]] results in increased expression of MT2A mRNA (PMID 39836092)
- [manganese chloride results in increased abundance of the compound] which results in decreased expression of MTA2 mRNA (PMID 39836092)
- [[sodium arsenite results in increased abundance of Arsenic] co-treated with [manganese chloride results in increased abundance of the compound]] results in decreased expression of MTERF1 mRNA (PMID 39836092)
- [manganese chloride results in increased abundance of the compound] which results in increased expression of MTERF3 mRNA (PMID 39836092)
- [[sodium arsenite results in increased abundance of Arsenic] co-treated with [manganese chloride results in increased abundance of the compound]] results in increased expression of MTF1 mRNA (PMID 39836092)
- [[sodium arsenite results in increased abundance of Arsenic] co-treated with [manganese chloride results in increased abundance of the compound]] results in increased expression of MTFR1 mRNA (PMID 39836092)
- [[sodium arsenite results in increased abundance of Arsenic] co-treated with [manganese chloride results in increased abundance of the compound]] results in decreased expression of MTFR1L mRNA (PMID 39836092)
- [manganese chloride results in increased abundance of the compound] which results in decreased expression of MTG1 mRNA (PMID 39836092)
- [[sodium arsenite results in increased abundance of Arsenic] co-treated with [manganese chloride results in increased abundance of the compound]] results in decreased expression of MTG1 mRNA (PMID 39836092)
- [[sodium arsenite results in increased abundance of Arsenic] co-treated with [manganese chloride results in increased abundance of the compound]] results in increased expression of MTIF2 mRNA (PMID 39836092)
- [[sodium arsenite results in increased abundance of Arsenic] co-treated with [manganese chloride results in increased abundance of the compound]] results in increased expression of MTMR14 mRNA (PMID 39836092)
- [manganese chloride results in increased abundance of the compound] which results in decreased expression of MTOR mRNA (PMID 39836092)
- [[sodium arsenite results in increased abundance of Arsenic] co-treated with [manganese chloride results in increased abundance of the compound]] results in decreased expression of MTOR mRNA (PMID 39836092)
- [[sodium arsenite results in increased abundance of Arsenic] co-treated with [manganese chloride results in increased abundance of the compound]] results in increased expression of MTPAP mRNA (PMID 39836092)
- [[sodium arsenite results in increased abundance of Arsenic] co-treated with [manganese chloride results in increased abundance of the compound]] results in decreased expression of MTRNR2L6 mRNA (PMID 39836092)
- [manganese chloride results in increased abundance of the compound] which results in increased expression of MTSS1 mRNA (PMID 39836092)
- [[sodium arsenite results in increased abundance of Arsenic] co-treated with [manganese chloride results in increased abundance of the compound]] results in increased expression of MTSS1 mRNA (PMID 39836092)
- [manganese chloride results in increased abundance of the compound] which results in increased expression of MTX1 mRNA (PMID 39836092)
- [[sodium arsenite results in increased abundance of Arsenic] co-treated with [manganese chloride results in increased abundance of the compound]] results in increased expression of MTX1 mRNA (PMID 39836092)
- [[sodium arsenite results in increased abundance of Arsenic] co-treated with [manganese chloride results in increased abundance of the compound]] results in decreased expression of MVK mRNA (PMID 39836092)
- [[sodium arsenite results in increased abundance of Arsenic] co-treated with [manganese chloride results in increased abundance of the compound]] results in increased expression of MXD1 mRNA (PMID 39836092)
- [[sodium arsenite results in increased abundance of Arsenic] co-treated with [manganese chloride results in increased abundance of the compound]] results in increased expression of MXI1 mRNA (PMID 39836092)
- [[sodium arsenite results in increased abundance of Arsenic] co-treated with [manganese chloride results in increased abundance of the compound]] results in decreased expression of MYBL1 mRNA (PMID 39836092)
- [manganese chloride results in increased abundance of the compound] which results in decreased expression of MYCBP2 mRNA (PMID 39836092)
- [[sodium arsenite results in increased abundance of Arsenic] co-treated with [manganese chloride results in increased abundance of the compound]] results in increased expression of MYD88 mRNA (PMID 39836092)
- [manganese chloride results in increased abundance of the compound] which results in increased expression of MYDGF mRNA (PMID 39836092)
- [[sodium arsenite results in increased abundance of Arsenic] co-treated with [manganese chloride results in increased abundance of the compound]] results in increased expression of MYDGF mRNA (PMID 39836092)
- [manganese chloride results in increased abundance of the compound] which results in decreased expression of MYEOV mRNA (PMID 39836092)
- [[sodium arsenite results in increased abundance of Arsenic] co-treated with [manganese chloride results in increased abundance of the compound]] results in decreased expression of MYH10 mRNA (PMID 39836092)
- [manganese chloride results in increased abundance of the compound] which results in decreased expression of MYH9 mRNA (PMID 39836092)
- [[sodium arsenite results in increased abundance of Arsenic] co-treated with [manganese chloride results in increased abundance of the compound]] results in decreased expression of MYLK mRNA (PMID 39836092)
- [manganese chloride results in increased abundance of the compound] which results in decreased expression of MYO10 mRNA (PMID 39836092)
- [[sodium arsenite results in increased abundance of Arsenic] co-treated with [manganese chloride results in increased abundance of the compound]] results in decreased expression of MYO5C mRNA (PMID 39836092)
- [manganese chloride results in increased abundance of the compound] which results in increased expression of MYO6 mRNA (PMID 39836092)
- [manganese chloride results in increased abundance of the compound] which results in decreased expression of MYO9A mRNA (PMID 39836092)
- [[sodium arsenite results in increased abundance of Arsenic] co-treated with [manganese chloride results in increased abundance of the compound]] results in decreased expression of MYO9A mRNA (PMID 39836092)
- [[sodium arsenite results in increased abundance of Arsenic] co-treated with [manganese chloride results in increased abundance of the compound]] results in increased expression of MYOCD mRNA (PMID 39836092)
- [manganese chloride results in increased abundance of the compound] which results in decreased expression of MYORG mRNA (PMID 39836092)
- [[sodium arsenite results in increased abundance of Arsenic] co-treated with [manganese chloride results in increased abundance of the compound]] results in decreased expression of MYORG mRNA (PMID 39836092)
- [manganese chloride results in increased abundance of the compound] which results in increased expression of MYPN mRNA (PMID 39836092)
- [manganese chloride results in increased abundance of the compound] which results in decreased expression of NAA20 mRNA (PMID 39836092)
- [[sodium arsenite results in increased abundance of Arsenic] co-treated with [manganese chloride results in increased abundance of the compound]] results in decreased expression of NAA40 mRNA (PMID 39836092)
- [[sodium arsenite results in increased abundance of Arsenic] co-treated with [manganese chloride results in increased abundance of the compound]] results in increased expression of NAAA mRNA (PMID 39836092)
- [[sodium arsenite results in increased abundance of Arsenic] co-treated with [manganese chloride results in increased abundance of the compound]] results in decreased expression of NAB1 mRNA (PMID 39836092)
- [manganese chloride results in increased abundance of the compound] which results in increased expression of NABP1 mRNA (PMID 39836092)
- [[sodium arsenite results in increased abundance of Arsenic] co-treated with [manganese chloride results in increased abundance of the compound]] results in increased expression of NABP1 mRNA (PMID 39836092)
- [[sodium arsenite results in increased abundance of Arsenic] co-treated with [manganese chloride results in increased abundance of the compound]] results in decreased expression of NADK mRNA (PMID 39836092)
- [[sodium arsenite results in increased abundance of Arsenic] co-treated with [manganese chloride results in increased abundance of the compound]] results in increased expression of NAF1 mRNA (PMID 39836092)
- [manganese chloride results in increased abundance of the compound] which results in decreased expression of NAIP mRNA (PMID 39836092)
- [[sodium arsenite results in increased abundance of Arsenic] co-treated with [manganese chloride results in increased abundance of the compound]] results in decreased expression of NAIP mRNA (PMID 39836092)
- [manganese chloride results in increased abundance of the compound] which results in decreased expression of NALCN mRNA (PMID 39836092)
- [[sodium arsenite results in increased abundance of Arsenic] co-treated with [manganese chloride results in increased abundance of the compound]] results in decreased expression of NALCN mRNA (PMID 39836092)
- [[sodium arsenite results in increased abundance of Arsenic] co-treated with [manganese chloride results in increased abundance of the compound]] results in increased expression of NAMPT mRNA (PMID 39836092)
- [manganese chloride results in increased abundance of the compound] which results in decreased expression of NAP1L4 mRNA (PMID 39836092)
- [[sodium arsenite results in increased abundance of Arsenic] co-treated with [manganese chloride results in increased abundance of the compound]] results in increased expression of NARS1 mRNA (PMID 39836092)
- [[sodium arsenite results in increased abundance of Arsenic] co-treated with [manganese chloride results in increased abundance of the compound]] results in increased expression of NAT10 mRNA (PMID 39836092)
- [[sodium arsenite results in increased abundance of Arsenic] co-treated with [manganese chloride results in increased abundance of the compound]] results in increased expression of NAT8L mRNA (PMID 39836092)
- [manganese chloride results in increased abundance of the compound] which results in decreased expression of NAV1 mRNA (PMID 39836092)
- [[sodium arsenite results in increased abundance of Arsenic] co-treated with [manganese chloride results in increased abundance of the compound]] results in decreased expression of NAV1 mRNA (PMID 39836092)
- [manganese chloride results in increased abundance of the compound] which results in decreased expression of NAV2 mRNA (PMID 39836092)
- [[sodium arsenite results in increased abundance of Arsenic] co-treated with [manganese chloride results in increased abundance of the compound]] results in decreased expression of NAV2 mRNA (PMID 39836092)
- [[sodium arsenite results in increased abundance of Arsenic] co-treated with [manganese chloride results in increased abundance of the compound]] results in increased expression of NAV3 mRNA (PMID 39836092)
- [[sodium arsenite results in increased abundance of Arsenic] co-treated with [manganese chloride results in increased abundance of the compound]] results in decreased expression of NBEAL1 mRNA (PMID 39836092)
- [[sodium arsenite results in increased abundance of Arsenic] co-treated with [manganese chloride results in increased abundance of the compound]] results in decreased expression of NBPF1 mRNA (PMID 39836092)
- [manganese chloride results in increased abundance of the compound] which results in decreased expression of NBPF10 mRNA (PMID 39836092)
- [manganese chloride results in increased abundance of the compound] which results in decreased expression of NBPF11 mRNA (PMID 39836092)
- [manganese chloride results in increased abundance of the compound] which results in decreased expression of NBPF14 mRNA (PMID 39836092)
- [manganese chloride results in increased abundance of the compound] which results in decreased expression of NBPF20 mRNA (PMID 39836092)
- [manganese chloride results in increased abundance of the compound] which results in decreased expression of NBPF26 mRNA (PMID 39836092)
- [[sodium arsenite results in increased abundance of Arsenic] co-treated with [manganese chloride results in increased abundance of the compound]] results in decreased expression of NCAPD2 mRNA (PMID 39836092)
- [manganese chloride results in increased abundance of the compound] which results in increased expression of NCBP2AS2 mRNA (PMID 39836092)
- [[sodium arsenite results in increased abundance of Arsenic] co-treated with [manganese chloride results in increased abundance of the compound]] results in increased expression of NCBP2AS2 mRNA (PMID 39836092)
- [[sodium arsenite results in increased abundance of Arsenic] co-treated with [manganese chloride results in increased abundance of the compound]] results in decreased expression of NCKIPSD mRNA (PMID 39836092)
- [[sodium arsenite results in increased abundance of Arsenic] co-treated with [manganese chloride results in increased abundance of the compound]] results in increased expression of NCLN mRNA (PMID 39836092)
- [[sodium arsenite results in increased abundance of Arsenic] co-treated with [manganese chloride results in increased abundance of the compound]] results in decreased expression of NCOA2 mRNA (PMID 39836092)
- [[sodium arsenite results in increased abundance of Arsenic] co-treated with [manganese chloride results in increased abundance of the compound]] results in decreased expression of NCOR2 mRNA (PMID 39836092)
- [[sodium arsenite results in increased abundance of Arsenic] co-treated with [manganese chloride results in increased abundance of the compound]] results in increased expression of NCR3LG1 mRNA (PMID 39836092)
- [manganese chloride results in increased abundance of the compound] which results in decreased expression of NCSTN mRNA (PMID 39836092)
- [manganese chloride results in increased abundance of the compound] which results in decreased expression of ND5 mRNA (PMID 39836092)
- [[sodium arsenite results in increased abundance of Arsenic] co-treated with [manganese chloride results in increased abundance of the compound]] results in decreased expression of ND5 mRNA (PMID 39836092)
- [manganese chloride results in increased abundance of the compound] which results in increased expression of NDFIP1 mRNA (PMID 39836092)
- [[sodium arsenite results in increased abundance of Arsenic] co-treated with [manganese chloride results in increased abundance of the compound]] results in decreased expression of NDRG3 mRNA (PMID 39836092)
- [manganese chloride results in increased abundance of the compound] which results in decreased expression of NDST2 mRNA (PMID 39836092)

Compound: Manganese (MeSH D008345)
